Schematic diagram displaying a hypothetical chain of events in which resveratrol treatment could attenuate the allergic and inflammatory response via inhibiting TXNIP-oxidative stress signaling pathway in a murine AR model
Anti-allergic and anti-inflammatory effects of resveratrol via inhibiting TXNIP-oxidative stress pathway in a mouse model of allergic rhinitis. Weitian Zhang, et al. World Allergy Organ J. 2020 Oct;13(10):100473. PMC7586246, F7

Automatic matches of the figure's words to Homo sapiens gene names (unchecked): TXNIP, HPGDS, RNASE3, IL4, IL33, IL6, TNF, IL5, SOD2, SOD1, SOD3
